A drug

Properties
* Formula: C23H22F7N4O6P
* Exact mass: 614.1165
* Mol weight: 614.41

Efficacy
* Anti-emetic, Neurokinin NK1 antagonist

Targets
* TACR1 (NK1R)

Pathways of the targets
* Neuroactive ligand-receptor interaction (hsa04080)

Metabolism
* Enzyme: CYP3A4

Interactions
* CYP inhibition: CYP3A4
* CYP induction: CYP3A4, CYP2C9

Class
* Gastrointestinal agent
* DG01762  Antiemetic
* Metabolizing enzyme substrate
* DG01633  CYP3A/CYP3A4 substrate
* DG02913  CYP3A4 substrate
* Metabolizing enzyme inhibitor
* DG02852  CYP3A/CYP3A4 inhibitor
* DG01522  CYP3A4 inhibitor
* Metabolizing enzyme inducer
* DG02886  CYP2C9 inducer
* DG02853  CYP3A/CYP3A4 inducer
* DG01635  CYP3A4 inducer

This drug is Fosaprepitant (INN).
KEGG drug D10895

Classification
* Anatomical Therapeutic Chemical (ATC) classification > A ALIMENTARY TRACT AND METABOLISM > A04 ANTIEMETICS AND ANTINAUSEANTS > A04A ANTIEMETICS AND ANTINAUSEANTS > A04AD Other antiemetics > A04AD12 Aprepitant
* Drug groups > Gastrointestinal agent > DG01762  Antiemetic > DG00066  Aprepitant
* Drug groups > Metabolizing enzyme substrate > DG01633  CYP3A/CYP3A4 substrate > DG02913  CYP3A4 substrate > DG00066  Aprepitant
* Drug groups > Metabolizing enzyme inhibitor > DG02852  CYP3A/CYP3A4 inhibitor > DG01522  CYP3A4 inhibitor > DG00066  Aprepitant
* Drug groups > Metabolizing enzyme inducer > DG02886  CYP2C9 inducer > DG00066  Aprepitant
* Drug groups > Metabolizing enzyme inducer > DG02853  CYP3A/CYP3A4 inducer > DG01635  CYP3A4 inducer > DG00066  Aprepitant
* Target-based classification of drugs > G Protein-coupled receptors > Rhodopsin family > Tachykinin > TACR1 (NK1R)
* Drug metabolizing enzymes and transporters [br08309.html] > Drug metabolizing enzymes

Comment
* Active form of prodrug: Aprepitant
* ATC code: A04AD12
* Chemical structure group: DG00066
* Product (DG00066): D02968<JP/US> D06597<JP/US>

Cross-references
* CAS: 172673-20-0
* PubChem: 340125673
